Pathway figure: TGFB induces apoptosis in human B cells via transcriptional regulation of BIK and BCL-XL
Paper: TGF-β induces apoptosis in human B cells via transcriptional regulation of BIK and BCL-XL. LC Spender, et al. Cell Death Differ. ;16(4):593-602. PMC2857326, F7
Text mining of the figure suggests these Homo sapiens genes: BCR, FAS, TGFBR3, FADD, BIK, BAX

Caption: The contribution of TGF-β signaling to regulation of BCL-2 family members is included alongside known apoptosis pathways functional in germinal centres. The three separate apoptosis pathways converge to regulate death of human centroblasts. FAS signaling activates the extrinsic caspase-8/caspase-3 cascade while TGF-β signaling via its receptor complex represses the prosurvival factor BCL-XL and induces BIK to activate the intrinsic pathway. Fas and TGF-β signaling contribute to the default apoptotic state of ‘death by neglect’ while B cell receptor signaling also activates the mitochondrial apoptosis pathway in cells lacking environmental survival cues. Loss of TGF-β signaling through inhibition of TGF-β receptor signaling by SB-431542 would reduce the amount of caspase-3 activation and raise the threshold for apoptosis induction. The model highlights the requirement for maintenance of cFLIP and BCL-XL levels for cells to survive during germinal centre reactions.
